WSD1, o-acyltransferase WSD1 (Arabidopsis thaliana)
===================================================

Lipid-related gene in the LIPID MAPS Proteome Database (LMP010692). Gene ID 833704. UniProt Q93ZR6.

Synonyms: MNJ8.9; MNJ8_9; WSD1
Alternate names: o-acyltransferase WSD1
EC Number: 2.3.1.20
Catalytic Activity: Acyl-CoA + 1,2-diacylglycerol = CoA + triacylglycerol.
Catalytic Activity: Acyl-CoA + a long-chain alcohol = CoA + a long-chain ester.
Disruption Phenotype: Severe reduction in wax alkyl esters. {ECO:0000269 PubMed:18621978}.
Function: Bifunctional wax ester synthase/diacylglycerol acyltransferase. Involved in cuticular wax biosynthesis. {ECO:0000269 PubMed:18621978}.
Induction: Up-regulated in the stem epidermis during active wax synthesis. {ECO:0000269 PubMed:16299169}.
Pathway: Glycerolipid metabolism; triacylglycerol biosynthesis.
Similarity: In the N-terminal section; belongs to the long-chain O-acyltransferase family. {ECO:0000305}.
Subcellular Location: Endoplasmic reticulum membrane {ECO:0000305}; Single-pass membrane protein {ECO:0000305}.
Tissue Specificity: Expressed in flowers, top parts of stems, and leaves. Not found in roots, seeds and young seedlings. {ECO:0000269 PubMed:18621978}.
KEGG pathways: Cutin, suberine and wax biosynthesis
BioCyc pathways: cuticular wax biosynthesis; triacylglycerol biosynthesis; wax esters biosynthesis I
GO function: diacylglycerol O-acyltransferase activity (IDA); long-chain-alcohol O-fatty-acyltransferase activity (IDA)
GO process: triglyceride biosynthetic process (IEA); wax biosynthetic process (IMP)
GO component: endoplasmic reticulum (IDA); integral component of membrane (IEA)
Domains: O-acyltransferase, WSD1, C-terminal; O-acyltransferase, WSD1, N-terminal